MNXR149890: flavonone 3'-hydroxylase

Reaction: a reduced flavin + a flavanone + O2 = an oxidized flavin + a 3'-hydroxy flavanone + H2O
Not balanced or not checked.
Compounds:
- a reduced flavin (MNXM728238; chebi:62787), C12H11N4O2*, charge 0, SMILES [*]N1C2=CC(C)=C(C)C=C2NC2=C1NC(=O)NC2=O
- a flavanone (MNXM730000; metacycM:FLAVANONES), C15H2O2*10, charge 0, SMILES [*]C1=C([*])C([*])=C(C2OC3=C([*])C([*])=C([*])C([*])=C3C(=O)C2[*])C([*])=C1[*]
- O2 (MNXM735438; chebi:15379), O2, charge 0, SMILES O=O
- an oxidized flavin (MNXM729100; chebi:60531), C12H8N4O2*, charge -1, SMILES [*]N1C2=CC(C)=C(C)C=C2N=C2C(=O)[N-]C(=O)N=C21
- a 3'-hydroxy flavanone (MNXM736019; metacycM:3-Hydroxy-Flavanones), C15H3O3*9, charge 0, SMILES [*]C1=C([*])C([*])=C2C(=O)C([*])C(C3=C([*])C(O)=C([*])C([*])=C3[*])OC2=C1[*]
- H2O (WATER; mnx:WATER), H2O, charge 0, SMILES [H]O[H]

The same reaction in each source database:
- MetaCyc RXN-7783 (flavonone 3'-hydroxylase; flavanone,NADPH:oxygen oxidoreductase): a flavanone + dioxygen + a reduced [NADPH-hemoprotein reductase] => a 3'-hydroxy flavanone + an oxidized [NADPH-hemoprotein reductase] + H2O
